# [mycofactocin precursor peptide]-tyrosine decarboxylase / 3-amino-5-[(4-hydroxyphenyl)methyl]-4,4-dimethylpyrrolidin-2-one synthase
KEGG ortholog K24696
Symbol: mftC
EC: 1.3.98.7, 4.1.99.26

## Functional classification
* KEGG Orthology (KO) > Not Included in Pathway or Brite > Unclassified: metabolism > Enzymes with EC numbers
* Enzymes > 1. Oxidoreductases > 1.3  Acting on the CH-CH group of donors > 1.3.98  With other, known, physiological acceptors > 1.3.98.7  [mycofactocin precursor peptide]-tyrosine decarboxylase
* Enzymes > 4. Lyases > 4.1  Carbon-carbon lyases > 4.1.99  Other carbon-carbon lyases > 4.1.99.26  3-amino-5-[(4-hydroxyphenyl)methyl]-4,4-dimethylpyrrolidin-2-one synthase

## Genes in model organisms
* Mycobacterium tuberculosis H37Rv: Rv0693

## Cross-references
* COG: COG0535

## References
* Haft DH. Bioinformatic evidence for a widely distributed, ribosomally produced electron carrier precursor, its maturation proteins, and its nicotinoprotein redox partners. BMC Genomics 12:21 (2011) doi:10.1186/1471-2164-12-21
* Khaliullin B et al. Mechanistic elucidation of the mycofactocin-biosynthetic radical S-adenosylmethionine protein, MftC. J Biol Chem 292:13022-13033 (2017) doi:10.1074/jbc.M117.795682
